# PPP1R13B (protein phosphatase 1 regulatory subunit 13B)

Organism: Homo sapiens
Source: CollecTRI2
Regulator class: candidate transcription cofactor
Content: signed links from curated resources and from text mining of abstracts (ExTRI2); counts in brackets are statements of an increase or a decrease

Activated targets (9):
- BAX (BCL2 associated X, apoptosis regulator): ExTRI2 (2 up, 0 down); PMID 14729977, 36656967
- BBC3 (BCL2 binding component 3): ExTRI2 (3 up, 0 down); PMID 14729977, 36656967, 18676979
- EGR1 (early growth response 1): ExTRI2; PMID 28594407
- FASLG (Fas ligand): ExTRI2; PMID 21102414
- PMAIP1 (phorbol-12-myristate-13-acetate-induced protein 1): ExTRI2; PMID 36656967
- TP53 (tumor protein p53): ExTRI2 (13 up, 0 down); PMID 15757645, 16314841, 23653877, 16964264, 23392125, 14729977, 12524540, 28656647 and 1 more
- TP53BP2 (tumor protein p53 binding protein 2): ExTRI2; PMID 20034025
- TP53I3 (tumor protein p53 inducible protein 3): ExTRI2 (2 up, 0 down); PMID 14729977
- YAP1 (Yes1 associated transcriptional regulator): ExTRI2; PMID 21041411, 22068052

Repressed targets (4):
- SNAI2 (snail family transcriptional repressor 2): ExTRI2; PMID 32269211
- LATS2 (large tumor suppressor kinase 2): ExTRI2; PMID 22068052
- BCL2L11 (BCL2 like 11): ExTRI2; PMID 21041411
- CDKN1A (cyclin dependent kinase inhibitor 1A): ExTRI2 (1 up, 2 down); PMID 22068052

Targets with no sign in the literature, given a positive sign by the database's default rules (1):
- BIRC5 (baculoviral IAP repeat containing 5): ExTRI2; PMID 27157990
